A drug

Properties
  Formula: C30H29N5O4S. HCl
  Exact mass: 591.1707
  Mol weight: 592.11

Efficacy
  Antidysuria, alpha1-Adrenergic receptor antagonist

Targets
  ADRA1A

Pathways of the targets
  Neuroactive ligand-receptor interaction (hsa04080)
  Vascular smooth muscle contraction (hsa04270)

Interactions
  Drug interaction

Class
  Cardiovascular agent
  DG01466  Adrenergic receptor antagonist
  DG01465  alpha-Adrenergic receptor antagonist
  DG01457  alpha1-Adrenergic receptor antagonist

This drug is Fiduxosin hydrochloride (USAN).
KEGG drug D04184

Classification
  Drug groups > Cardiovascular agent > DG01466  Adrenergic receptor antagonist > DG01465  alpha-Adrenergic receptor antagonist > DG01457  alpha1-Adrenergic receptor antagonist
  Target-based classification of drugs > G Protein-coupled receptors > Rhodopsin family > Adrenaline > ADRA1A

Comment
  Treatment of benign prostatic hyperplasia

Cross-references
  CAS: 208992-74-9
  PubChem: 47206130
  LigandBox: D04184
